Target: ENTREP1
Organism: Homo sapiens
Identifier: Q15884
Protein name: Endosomal transmembrane epsin interactor 1

Regulation collected from pathway and interaction resources:
AR (Androgen receptor) regulates transcription of ENTREP1 [HTRIdb; PMID 20610535]
CTNNB1 (Catenin beta-1) induces transcription of ENTREP1 [TFactS; PMID 12782598]
Binding partners, no direction known: ANKRD13D [HINT, IntAct; PMID 33961781, 34927784]; BAG3 [HINT, HPRD, SPIKE; PMID 34927784, 16189514]; HECW2 [HINT, IntAct; PMID 33961781, 34927784]; ITCH [HINT, IntAct; PMID 33961781, 34927784]; NEDD4 [HINT, IntAct; PMID 33961781, 35044719]; NEDD4L [HINT, IntAct; PMID 33961781, 34927784]; SFN [HPRD, SPIKE; PMID 16189514]; WWP1 [HINT, IntAct; PMID 33961781, 29892012]; WWP2 [HINT, IntAct; PMID 33961781, 34927784, 29892012, 31515488]; YWHAZ [HINT, IntAct; PMID 33961781, 34927784]

Intercellular roles and location: intracellular, plasma membrane, transmembrane, transmembrane predicted